C4BPB: pathway-derived functional interactions
Reactome functional interaction network. Organism: Homo sapiens.

- C4BPB is acted on by [expression control] NFIC, PRDM1.
- C4BPB is functionally linked, without direction, to [same complex, shared input] C2, C4A, C4B, CFI, PROS1.
- C4BPB is functionally linked, without direction, to [same complex] C4BPA.